Pathway figure: Epoxide hydrolase (sEH) inhibitors in the pathogenesis of Alzheimer’s disease pathology
Paper: Epoxide Hydrolase Inhibitors for the Treatment of Alzheimer’s Disease and Other Neurological Disorders: A Comprehensive Review. Manal Abdalla, et al. Biomedicines. 2025 Sep;13(9). PMC12467932, F3
Possible Homo sapiens genes, matched automatically to the figure's text: TFEB, LAMP1, GSK3B

Caption: The role of epoxide hydrolase (sEH) inhibitors in the pathogenesis of Alzheimer’s disease pathology. AA, released via PLA2 from astrocytes, is metabolized into EETs, which exert anti-inflammatory and vasoprotective effects. sEH hydrolyzes EETs into diols (DiHETrEs and DiHETEs), which are pro-inflammatory. sEH inhibitors stabilize EETs, leading to: (1) activation of TFEB and LAMP1, thereby enhancing Aβ clearance; (2) modulation of the PI3K/AKT/GSK3β pathway, limiting tau hyperphosphorylation; (3) suppression of microglial activation and pro-inflammatory cytokines (TNF-α, IL-1β, IL-6), thus reducing neuroinflammation; and (4) attenuation of astrogliosis and oxidative stress, thereby promoting neuroprotection. Collectively, these actions help mitigate neurofibrillary tangle formation, amyloid plaque accumulation, vascular dysfunction, and cognitive decline. Abbreviations: PLA2—phospholipase A2; AA—arachidonic acid; EETs—epoxyeicosatrienoic acids; DiHETrEs—dihydroxyeicosatrienoic acids; TFEB—transcription factor EB; LAMP1—lysosomal-associated membrane protein 1
